Carbamoyl phosphate degradation in Giardia intestinalis (Giardia lamblia)

Class: Metabolic intermediate metabolism

Sub-pathway: CO(2) and NH(3) from carbamoyl phosphate
Step 1 of 1: Carbamate kinase, gene CBK, UniProt O97438, EC 2.7.2.2
  hydrogencarbonate + NH4(+) + ATP = carbamoyl phosphate + ADP + H2O + H(+) [RHEA:10152]
